A drug

Properties
Formula: C17H18N4O. HCl
Exact mass: 330.1247
Mol weight: 330.81

Efficacy
Anti-emetic, Serotonin 5-HT3 receptor antagonist

Diseases
Irritable bowel syndrome

Pathways of the targets
Serotonergic synapse (hsa04726)

Metabolism
Enzyme: CYP1A2; CYP3A4, CYP2C9

Class
Gastrointestinal agent
DG01489  5-HT3-receptor antagonist
Metabolizing enzyme substrate
DG01892  CYP1A2 substrate
DG01642  CYP2C9 substrate
DG01633  CYP3A/CYP3A4 substrate
DG02913  CYP3A4 substrate

Name of this drug: Alosetron hydrochloride (USAN)
KEGG drug D02829
Also called: Lotrpnex (TN)

Classification
Anatomical Therapeutic Chemical (ATC) classification > A ALIMENTARY TRACT AND METABOLISM > A03 DRUGS FOR FUNCTIONAL GASTROINTESTINAL DISORDERS > A03A DRUGS FOR FUNCTIONAL GASTROINTESTINAL DISORDERS > A03AE Serotonin receptor antagonists > A03AE01 Alosetron
USP drug classification > Gastrointestinal Agents > Anti-diarrheal Agents > Alosetron
Drug groups > Gastrointestinal agent > DG01489  5-HT3-receptor antagonist > DG00046  Alosetron
Drug groups > Metabolizing enzyme substrate > DG01892  CYP1A2 substrate > DG00046  Alosetron
Drug groups > Metabolizing enzyme substrate > DG01642  CYP2C9 substrate > DG00046  Alosetron
Drug groups > Metabolizing enzyme substrate > DG01633  CYP3A/CYP3A4 substrate > DG02913  CYP3A4 substrate > DG00046  Alosetron
Target-based classification of drugs > Ion channels > Ligand-gated ion channels > Serotonin > HTR3
New drug approvals in the USA [br08319.html] > New molecular entities and new therapeutic biological products
New drug approvals in the USA, Europe and Japan [br08328.html] > Approval dates by FDA, EMA and PMDA
Drug metabolizing enzymes and transporters [br08309.html] > Drug metabolizing enzymes

Comment
ATC code: A03AE01
Chemical structure group: DG00046
Product (DG00046): D02829<US>

Cross-references
CAS: 122852-69-1
PubChem: 17396986
ChEBI: 53783
LigandBox: D02829
